Automatic matches of the figure's words to Homo sapiens gene names (unchecked): TGFB1, TGFB2, TGFB3, BCR, IGKV3D-20, BAAT, THOP1, LINC00273, TOP1, TOP1MT, TOP3A, TOP3B, TOP2A, TOP2B, RGMB

Caption: Natural products targeting TGF‐β pathway in treatment of liver cancer. The schematic illustrates the TGF‐β signaling pathway implicated in liver cancer, emphasizing the inhibitory effects of various natural products. The natural compounds that inhibit TGF‐β signaling in different liver cancer cell lines (HCC‐LM3, HepG2, SK‐HEP‐1, SMMC‐7721, Bel‐7402, Huh7, H22) are depicted. The canonical and noncanonical pathways are shown, detailing the downstream signaling events and their impact on epithelial–mesenchymal transition (EMT) suppressor genes, extracellular matrix degrader genes, cell proliferative genes, and apoptotic‐trigger genes. Natural products such as fisetin (FiT), tanshinone IIA (TsH), oroxylin A (OrA), sulforaphane (SuF), Stellera chamaejasme L (ScL), Jiedu recipe (JeR), Chinese dragon's blood extract (CdB), salvanolic acid B (Salv B), ailanthoidol (AllD), echinacoside (Ech), and solanine (SolA) inhibit various targets within these pathways. AllD, ailanthoidol; Akt, akinase; Bel‐7402, human liver cancer cell line; Bel‐7404, human liver cancer cell line; Bcl‐2, B‐cell lymphoma 2; CdB, Chinese Dragon's blood extract; E‐cadherin, epithelial cadherin; Ech, echinacoside; EMT, epithelial–mesenchymal transition; ERK1/2, extracellular signal‐regulated kinase 1/2; FiT, fisetin; H22, human liver cancer cell line; HCC‐LM3, human liver cancer cell line; HepG2, human liver cancer cell line; JNK, c‐Jun N‐terminal kinase; JeR, Jiedu recipe; MAPK, mitogen‐activated protein kinase; MMP‐2, matrix metalloproteinase‐2; MMP‐9, matrix metalloproteinase‐9; N‐cadherin, neural cadherin; p38, mitogen‐activated protein kinase p38; P‐Smad3, phosphorylated Smad3; ScL, Stellera chamaejasme L; SK‐HEP‐1, human liver cancer cell line; Smad2, mothers against decapentaplegic homolog 2; Smad3, mothers against decapentaplegic homolog 3; Smad4, mothers against decapentaplegic homolog 4; Smad3 EPSM, mutant Smad3 with phosphorylation site mutation in the linker region; Smad3 3S‐A, mutant Smad3 with phosphorylation site mutation in the C terminus; SMMC‐7721, human liver cancer cell line; SolA, solanine; SuF, sulforaphane; TGF‐β, transforming growth factor beta; TsH, tanshinone IIA
Paper: Transforming Growth Factor‐β Pathway: Biological Functions and Therapeutic Targets. Reham Hassan Mekky, et al. MedComm (2020). 2025 Jul;6(7). PMC12205216, F8
Pathway figure: Natural products targeting TGF‐B pathway in treatment of liver cancer
